superpathway of rosmarinic acid biosynthesis

Source: MetaCyc pathway diagram

Identifier: PWY-5071

Processes:
1. tyr + 2-oxoglutarate <=> glu + 4-hydroxyphenylpyruvate
   catalysed by: PhhC; aromatic amino acid aminotransferase I; tyrosine aminotransferase (inhibited by α-aminooxy-β-phenylpropanoate, carboxymethoxylamine, (R)-3- (3,4-dihydroxyphenyl)lactate); tryptophan aminotransferase [cytoplasm]; AroJ (inhibited by glu); TyrB (needs or is activated by PLP) (inhibited by tyr, leu, 3-methyl-2-oxobutanoate); AspC; tyrosine aminotransferase (inhibited by carboxymethoxylamine, (R)-3- (3,4-dihydroxyphenyl)lactate, α-aminooxy-β-phenylpropanoate); tyrosine aminotransferase; AtrD; TAT
2. NAD(P)H + 4-hydroxyphenylpyruvate + H+ => NAD(P)+ + (R)-3-(4-hydroxyphenyl)lactate
   catalysed by: hydroxyphenylpyruvate reductase (inhibited by rosmarinate, pyruvate, 4-coumaroyl-CoA)
3. 4-coumaroyl-CoA + (R)-3-(4-hydroxyphenyl)lactate => 4-coumaroyl-4'-hydroxyphenyllactate + coenzyme A
   catalysed by: rosmarinic acid synthase (inhibited by p-hydroxymercuribenzoate, 4-hydroxyphenylpyruvate, coenzyme A, (S)-3,4-dihydroxyphenyllactate, rosmarinate)
4. O2 + NADPH + 4-coumaroyl-4'-hydroxyphenyllactate + H+ => NADP+ + H2O + 4-coumaroyl-3',4'-dihydroxyphenyllactate
   catalysed by: hydroxycinnamoyl-4'-hydroxyphenyllactate 3'-hydroxylase (inhibited by miconazole, metyrapone, tetcyclacis)
5. H+ + 4-coumaroyl-3',4'-dihydroxyphenyllactate + NADPH + O2 => rosmarinate + NADP+ + H2O
   catalysed by: 4-coumaroyl-4'-hydroxyphenyllactate 3-hydroxylase (inhibited by tetcyclacis, metyrapone, miconazole, ancymidol)
6. NADPH + O2 + H+ + 4-coumaroyl-4'-hydroxyphenyllactate => caffeoyl-4'-hydroxyphenyllactate + H2O + NADP+
   catalysed by: 4-coumaroyl-4'-hydroxyphenyllactate 3-hydroxylase (inhibited by tetcyclacis, metyrapone, miconazole, ancymidol); 4-coumaroyl-4'-hydroxyphenyllactate 3-hydroxylase (needs or is activated by (-)-methyl jasmonate)
7. NADPH + caffeoyl-4'-hydroxyphenyllactate + O2 + H+ => rosmarinate + H2O + NADP+
   catalysed by: hydroxycinnamoyl-4'-hydroxyphenyllactate 3'-hydroxylase (inhibited by tetcyclacis, miconazole, metyrapone)
8. (6R)-L-erythro-5,6,7,8-tetrahydrobiopterin + tyr + O2 => L-dopa + (6R)-4a-hydroxy-tetrahydrobiopterin
   catalysed by: TH (needs or is activated by (6R)-tetrahydrobiopterin, Fe2+, Fe2+, (6R)-tetrahydrobiopterin) (inhibited by Co2+, Ni2+, α-methyl-tyrosine, Zn2+, a catecholamine); tyrosine 3-monooxygenase (needs or is activated by Mn2+, Fe2+) (inhibited by Cu2+, Zn2+, tropolone)
9. 2-oxoglutarate + L-dopa => glu + 3,4-dihydroxyphenylpyruvate
   catalysed by: 3,4-dihydroxyphenylalanine transaminase
10. 3,4-dihydroxyphenylpyruvate + H+ + NADPH => NADP+ + (R)-3- (3,4-dihydroxyphenyl)lactate
   catalysed by: HcxB; hydroxyphenylpyruvate reductase (inhibited by rosmarinate, pyruvate, 4-coumaroyl-CoA)
11. trans-caffeoyl-CoA + (R)-3- (3,4-dihydroxyphenyl)lactate => rosmarinate + coenzyme A
   catalysed by: rosmarinic acid synthase (inhibited by (S)-3,4-dihydroxyphenyllactate, rosmarinate, coenzyme A, p-hydroxymercuribenzoate); rosmarinic acid synthase
